MNXR144128: 4-hydroxylamino-2,6-dinitrotoluene 4-O-glucosyltransferase

Reaction: UDP (MNXM1102128) + 4-hydroxylamino-2,6-dinitrotoluene-O-beta-D-glucoside (MNXM14765) + H(+) (MNXM1) = UDP-alpha-D-glucose (MNXM1364019) + 4-hydroxylamino-2,6-dinitrotoluene (MNXM1803)
Mass and charge balanced.
Compounds:
- UDP (MNXM1102128; chebi:58223), C9H11N2O12P2, charge -3, SMILES O=C1C=CN([C@@H]2O[C@H](COP(=O)([O-])OP(=O)([O-])[O-])[C@@H](O)[C@H]2O)C(=O)N1
- 4-hydroxylamino-2,6-dinitrotoluene-O-beta-D-glucoside (MNXM14765; chebi:231522), C13H17N3O10, charge 0, SMILES CC1=C([N+](=O)[O-])C=C(NO[C@@H]2O[C@H](CO)[C@@H](O)[C@H](O)[C@H]2O)C=C1[N+](=O)[O-]
- H(+) (MNXM1; mnx:PROTON), H, charge 1, SMILES [H+]
- UDP-alpha-D-glucose (MNXM1364019; chebi:58885), C15H22N2O17P2, charge -2, SMILES O=C1C=CN([C@@H]2O[C@H](COP(=O)([O-])OP(=O)([O-])O[C@H]3O[C@H](CO)[C@@H](O)[C@H](O)[C@H]3O)[C@@H](O)[C@H]2O)C(=O)N1
- 4-hydroxylamino-2,6-dinitrotoluene (MNXM1803; chebi:20408), C7H7N3O5, charge 0, SMILES CC1=C([N+](=O)[O-])C=C(NO)C=C1[N+](=O)[O-]
EC numbers: 2.4.1

The same reaction in each source database:
- MetaCyc RXN-9748 (4-hydroxylamino-2,6-dinitrotoluene 4-O-glucosyltransferase): UDP-alpha-D-glucose + 4-hydroxylamino-2,6-dinitrotoluene => 4-hydroxylamino-2,6-dinitrotoluene-O-glucoside + UDP + H+
- Rhea 80479: 4-hydroxylamino-2,6-dinitrotoluene + UDP-alpha-D-glucose = 4-hydroxylamino-2,6-dinitrotoluene-O-beta-D-glucoside + UDP + H(+)
- ModelSEED rxn25807 (RXN-9748.c): 4-Hydroxylamino-2,6-dinitrotoluene + UDP-GLUCOSE = UDP + 4-HADNT O-glucoside
- ModelSEED rxn46583 (4-hydroxylamino-2,6-dinitrotoluene 4-O-glucosyltransferase): UDP-glucose + 4-Hydroxylamino-2,6-dinitrotoluene = UDP + 4-HADNT O-glucoside
